Gene set: SHIN_PHOTOSYNTHETIC_PIFQ(D)/COL-0(D)_UP
Species: Arabidopsis thaliana
Database: PlantGSEA
Description: Up-regulated expressions of photosynthetic genes in pifQ(D)/Col-0(D) (Table S3 PubmedID:19380720)

PIF3 is a phytochrome-interacting basic helix¨Cloop¨Chelix transcription factor that negatively regulates light responses, including hypocotyl elongation, cotyledon opening, and hypocotyl negative gravitropism. However, the role of PIF3 in chlorophyll biosynthesis has not been clearly defined. Here, we show that PIF3 also negatively regulates chlorophyll biosynthesis by repressing biosynthetic genes in the dark. Consistent with the gene expression patterns, the etiolated pif3 mutant accumulated a higher amount of protochlorophyllide and was bleached severely when transferred into light. The photobleaching phenotype of pif3 could be suppressed by the gun5 mutation and mimicked by overexpression of GUN5. When 4 negative phytochrome-interacting protein genes (PIF1, PIF3, PIF4, and PIF5) were mutated, the resulting quadruple mutant seedlings displayed constitutive photomorphogenic phenotypes, including short hypocotyls, open cotyledons, and disrupted hypocotyl gravitropism in the dark. Microarray analysis further confirmed that the dark-grown quadruple mutant has a gene expression pattern similar to that of red light-grown WT. Together, our Data indicate that 4 phytochrome-interacting proteins are required for skotomorphogenesis and phytochromes activate photomorphogenesis by inhibiting these factors
Authors: Liming Lai and Xijin Ge
Collection: Literature

Genes (37):
- CAB3 (chlorophyll A/B binding protein 3)
- LHB1B1 (light-harvesting chlorophyll-protein complex II subunit B1)
- LHCA1 (chlorophyll a-b binding protein 6)
- LHCA2 (photosystem I light harvesting complex protein)
- LHCA3 (PSI type III chlorophyll a/b-binding protein)
- LHCA4 (light-harvesting chlorophyll-protein complex I subunit A4)
- Lhca5 (photosystem I light harvesting complex protein 5)
- Lhca6 (PSI type II chlorophyll a/b-binding protein (Lhca2*1))
- LHCB2.2 (photosystem II light harvesting complex protein 2.2)
- LHCB2.3 (photosystem II light harvesting complex protein 2.3)
- LHCB3 (light-harvesting chlorophyll B-binding protein 3)
- LHCB4.1 (light harvesting complex photosystem II)
- LHCB4.2 (light harvesting complex photosystem II)
- LHCB5 (light harvesting complex of photosystem II 5)
- LHCB6 (light harvesting complex photosystem II subunit 6)
- NPQ1 (non-photochemical quenching 1)
- NPQ4 (Chlorophyll A-B binding family protein)
- PSAD-1 (photosystem I subunit D-1)
- PSAD-2 (photosystem I subunit D-2)
- PSAE-1 (Photosystem I reaction centre subunit IV / PsaE protein)
- PSAE-2 (photosystem I subunit E-2)
- PSAF (photosystem I subunit F)
- PSAG (photosystem I subunit G)
- PSAH-1 (photosystem I subunit H-1)
- PSAH2 (photosystem I subunit H2)
- PSAK (photosystem I subunit K)
- PSAL (photosystem I subunit l)
- PSAN (photosystem I reaction center subunit PSI-N, chloroplast, putative / PSI-N, putative (PSAN))
- PSAO (photosystem I subunit O)
- PSB28 (photosystem II reaction center PSB28 protein)
- PSBO2 (photosystem II subunit O-2)
- PSBQ-2 (photosystem II subunit Q-2)
- PSBR (photosystem II subunit R)
- PSBTN (photosystem II subunit T)
- PSBW (photosystem II reaction center W)
- PSBX (photosystem II subunit X)
- PSBY (photosystem II BY)
